XB-ART-57612: STRAP regulates alternative splicing fidelity during lineage commitment of mouse embryonic stem cells.
GO-CAM causal activity model. Organism: Xenopus laevis, Xenopus tropicalis.
Gene products: clk1, clk1.L, strap.L

Activities in causal order:
1. activity of clk1.L [PMID 33230114]
   is causally upstream of or within step 4 (axis elongation) [PMID 33230114]
2. activity of clk1 [PMID 33230114]
   is causally upstream of or within step 3 (gastrulation) [PMID 33230114]
3. gastrulation
   is causally upstream of, positive effect (+) step 4 (axis elongation) [PMID 33230114]
4. axis elongation
   is causally upstream of or within, positive effect (+) neural tube closure [PMID 33230114]
   is causally upstream of, positive effect (+) head development [PMID 33230114]
5. activity of strap.L [PMID 33230114]
   is causally upstream of or within step 6 (alternative mRNA splicing, via spliceosome) [PMID 33230114]
6. alternative mRNA splicing, via spliceosome
   input: clk1.L [PMID 33230114]; clk1.L [PMID 33230114]
   occurs in: nucleus [PMID 33230114]
   part of: neural tube closure [PMID 33230114]
7. activity of clk1.L [PMID 33230114]
   is causally upstream of or within, positive effect (+) head development [PMID 33230114]
8. activity of clk1.L [PMID 33230114]
   is causally upstream of or within, positive effect (+) neural tube closure [PMID 33230114]